An enzyme

## Reaction
* (R)-reticuline + [reduced NADPH---hemoprotein reductase] + O2 = salutaridine + [oxidized NADPH---hemoprotein reductase] + 2 H2O

## Reactions in KEGG
* (R)-Reticuline + [Reduced NADPH---hemoprotein reductase] + Oxygen <=> Salutaridine + [Oxidized NADPH---hemoprotein reductase] + 2 H2O (R04696)

## Substrates
* (R)-reticuline; [reduced NADPH---hemoprotein reductase]; O2

## Products
* salutaridine; [oxidized NADPH---hemoprotein reductase]; H2O

## Pathways
* Isoquinoline alkaloid biosynthesis (map00950)
* Metabolic pathways (map01100)
* Biosynthesis of secondary metabolites (map01110)

This enzyme is salutaridine synthase.
EC 1.14.19.67
Class: Oxidoreductases > Acting on paired donors, with incorporation or reduction of molecular oxygen > With oxidation of a pair of donors resulting in the reduction of O2 to two molecules of water
Systematic name: (R)-reticuline,[reduced NADPH---hemoprotein reductase]:oxygen oxidoreductase (C-C phenol-coupling)
Also called: (R)-reticuline oxidase (C-C phenol-coupling)

## Comment
* A cytochrome P-450 (heme-thiolate) protein found in plants. Forms the morphinan alkaloid salutaridine by intramolecular phenol oxidation of reticuline without the incorporation of oxygen into the product.

## Orthologs
* salutaridine synthase (CYP719B1, K13391)

## History
* EC 1.14.19.67 created 1999 as EC 1.1.3.35, transferred 2002 to EC 1.14.21.4, transferred 2018 to EC 1.14.19.67

## References
* Gerady R and Zenk MH. Formation of salutaridine from (R)-reticuline by a membrane-bound cytochrome P-450 enzyme from Papaver somniferum. Phytochemistry 32:79-86 (1993)
